Caption: Phenylpropanoid biosynthesis pathway. (4.3.1.24) Phenylalanine ammonia-lyase. (1.14.14.91) Cytochrome P450 CYP73A100. (F5H) Cytochrome P450 84A1. (3.2.1.21) Beta-glucosidase 1. (1.1.1.195) Cinnamyl alcohol dehydrogenase 2. (1.11.1.7) Peroxidase 70-like. Red color represents significant and characterized enzymes based on Oryza sativa annotation. Green color represents significant and non-characterized enzymes. White color represents characterized enzymes based on Arabidopsis thaliana annotation.
Paper: Characterization of Dynamic Regulatory Gene and Protein Networks in Wheat Roots Upon Perceiving Water Deficit Through Comparative Transcriptomics Survey. Yousef Rahimi, et al. Front Plant Sci. 2021;12:710867. PMC8415571, F6
Pathway figure: Characterization of Dynamic Regulatory Gene and Protein Networks in Wheat Roots Upon Perceiving Water Deficit Through Comparative Transcriptomics Survey
